Wnt signaling pathway
Organism: Canis familiaris. WikiPathways WP1135.
This pathway was inferred from Homo sapiens pathway WP428(r28695)] with a 90% conversion rate.
Classified as: Wnt signaling pathway

Wnt proteins are secreted morphogens that are required for basic developmental processes, such as cell-fate specification, progenitor-cell proliferation and the control of asymmetric cell division, in many different species and organs. There are at least three different Wnt pathways: the canonical pathway, the planar cell polarity (PCP) pathway and the Wnt/Ca2+ pathway. In the canonical Wnt pathway, the major effect of Wnt ligand binding to its receptor is the stabilization of cytoplasmic beta-catenin through inhibition of the bea-catenin degradation complex. Beta-catenin is then free to enter the nucleus and activate Wnt-regulated genes through its interaction with TCF (T-cell factor) family transcription factors and concomitant recruitment of coactivators. Planar cell polarity (PCP) signaling leads to the activation of the small GTPases RHOA (RAS homologue gene-family member A) and RAC1, which activate the stress kinase JNK (Jun N-terminal kinase) and ROCK (RHO-associated coiled-coil-containing protein kinase 1) and leads to remodelling of the cytoskeleton and changes in cell adhesion and motility. WNT-Ca2+ signalling is mediated through G proteins and phospholipases and leads to transient increases in cytoplasmic free calcium that subsequently activate the kinase PKC (protein kinase C) and CAMKII (calcium calmodulin mediated kinase II) and the phosphatase calcineurin.

Source: KEGG.

How the pathway is wired (the order is not curated; it follows the arrows of the diagram):
1. (FZD3, FZD8, FZD10, FZD7, SFRP4, FZD1, FZD6, FZD5, FZD9, FZD2) -> (DVL3, DVL2, DVL1) (dashed line)
2. (DVL3, DVL2, DVL1) -> Cytoskeleton (dashed line)
3. (DVL3, DVL2, DVL1) -> RHOA:RAC1 complex
4. (DVL3, DVL2, DVL1) -> PPP2R5C:PPP2R5E complex (dashed line)
5. (DVL3, DVL2, DVL1) -> FRAT1 (dashed line)
6. (DVL3, DVL2, DVL1) -| AXIN1
7. RHOA:RAC1 complex -> (MAPK9, MAPK10)
8. (MAPK9, MAPK10) -> Apoptosis
9. PPP2R5C:PPP2R5E complex -| AXIN1
10. AXIN1 <-> GSK3B (inhibited by FRAT1)
11. LDLR -> (DVL3, DVL2, DVL1) (dashed line)
12. FZD6 -> (PRKCB, PRKCH, PRKD1, PRKCA, PRKCE, PRKCG, PRKCQ, PRKCI, PRKCZ, PRKCD) (with FZD5, FZD3; dashed line)
13. CSNK1E -> AXIN1 (dashed line)
14. CTNNB1 -> Phosphorylated (with APC)
15. Phosphorylated -> Ubiquitin Tagged B - Catenin
16. Ubiquitin Tagged B - Catenin -> 26S Proteasome Degredation
17. PAFAH1B1:FBXW2 complex -> -Catenin
18. TCF-1/LEF (LEF1) -| (PLAU, CCND1, JUN, CCND3, FOSL1, MYC, CCND2) (inhibited by CTNNB1)

Also drawn, without a connecting line: Frizzled Ligands (WNT3A, WNT7A, WNT11, WNT1, WNT5B, WNT2, WNT2B, WNT6, WNT5A, WNT16, WNT4, WNT3, WNT10B, WNT7B, WNT10A)

Members (61): DVL3, RHOA, RAC1, PLAU, PRKCB, PRKCH, FRAT1, GSK3B, APC, WNT3A, FZD3, MAPK9, CSNK1E, CCND1, LDLR, FZD8, PRKD1, WNT7A, WNT11, WNT1, PRKCA, JUN, FZD10, FZD7, PPP2R5C, WNT5B, CTNNB1, WNT2, PRKCE, WNT2B, SFRP4, PRKCG, PAFAH1B1, DVL2, WNT6, CCND3, WNT5A, FZD1, WNT16, FZD6, WNT4, PPP2R5E, WNT3, AXIN1, WNT10B, PRKCQ, FZD5, WNT7B, DVL1, PRKCI, WNT10A, FOSL1, MAPK10, MYC, PRKCZ, CCND2, FZD9, FBXW2, PRKCD, LEF1, FZD2

Diagram labels: Recruitment to Unknown; Ubiquitin Conjugating Enzyme; Nucleus; Transcriptional Activation
Notes on components:
- GSK3B: MOUSE:KG38 MOUSE
References:
- Nusse R (2005) Wnt signaling in disease and in development. Cell Res. PMID 15686623